Organism: Homo sapiens
Source: HPA subcellular, main location

Members (2):
TOGARAM1, ZNF165

Category: Microtubules;Nuclear speckles